# DZIP3
Type: protein
Organism: Homo sapiens
Identifier: Q86Y13
Protein name: E3 ubiquitin-protein ligase DZIP3

Targets:
1. DZIP3 up-regulates the activity of H2AC1 by monoubiquitination at Lys119. PMID 18206970
2. DZIP3 up-regulates the activity of H2AC11 by monoubiquitination at Lys119. PMID 18206970
3. DZIP3 up-regulates the activity of H2AC12 by monoubiquitination at Lys119. PMID 18206970
4. DZIP3 up-regulates the activity of H2AC14 by monoubiquitination at Lys119. PMID 18206970
5. DZIP3 up-regulates the activity of H2AC18 by monoubiquitination at Lys119. PMID 18206970
6. DZIP3 up-regulates the activity of H2AC20 by monoubiquitination at Lys119. PMID 18206970
7. DZIP3 up-regulates the activity of H2AC21 by monoubiquitination at Lys119. PMID 18206970
8. DZIP3 up-regulates the activity of H2AC4 by monoubiquitination at Lys119. PMID 18206970
9. DZIP3 up-regulates the activity of H2AC6 by monoubiquitination at Lys119. PMID 18206970
10. DZIP3 up-regulates the activity of H2AC7 by monoubiquitination at Lys119. PMID 18206970
11. DZIP3 up-regulates the activity of H2AJ by monoubiquitination at Lys119. PMID 18206970
12. DZIP3 up-regulates the activity of H2AW by monoubiquitination at Lys119. PMID 18206970
13. DZIP3 up-regulates the activity of H2AX by monoubiquitination at Lys119. PMID 18206970
14. DZIP3 up-regulates the activity of H2AZ1 by monoubiquitination at Lys121. PMID 18206970
15. DZIP3 up-regulates the activity of H2AZ2 by monoubiquitination at Lys121. PMID 18206970
16. DZIP3 destabilizes ATXN1 by polyubiquitination. PMID 24326307